Iso-C15:0 CoA (cpd15804) in ModelSEED biochemistry

formula C36H61N7O17P3S, charge -3, mass 988.0

Formed in:
- ATP + CoA + H+ + fa3 <=> PPi + AMP + Iso-C15:0 CoA (rxn10406, EC 6.2.1.3)
Consumed in:
- 0.1 Palmitoyl-CoA + 0.03 strcoa + 0.03 Myristoyl-CoA + 0.01 1ag3p_BS + 0.07 Iso-C17:0 CoA + 0.17 Anteiso-C17:0 CoA + 0.01 Iso-C14:0 CoA + 0.2 Iso-C15:0 CoA + 0.34 Anteiso-C15:0 CoA + 0.05 Iso-C16:0 CoA <=> CoA + 0.01 1,2-diacyl-sn-glycerol 3-phosphate (rxn10403, EC 2.3.1.51)
- Glycerol-3-phosphate + 0.1 Palmitoyl-CoA + 0.03 strcoa + 0.03 Myristoyl-CoA + 0.07 Iso-C17:0 CoA + 0.17 Anteiso-C17:0 CoA + 0.01 Iso-C14:0 CoA + 0.2 Iso-C15:0 CoA + 0.34 Anteiso-C15:0 CoA + 0.05 Iso-C16:0 CoA <=> CoA + 0.84 H+ + 0.01 1ag3p_BS (rxn10410, EC 2.3.1.15)